Pathway: 2-deoxy-D-ribose 1-phosphate degradation
Organism: Mesomycoplasma hyopneumoniae (strain 7448) (Mycoplasma hyopneumoniae)

Class: Carbohydrate degradation

Sub-pathway: D-glyceraldehyde 3-phosphate and acetaldehyde from 2-deoxy-alpha-D-ribose 1-phosphate
Step 2 of 2: Deoxyribose-phosphate aldolase, gene deoC (MHP7448_0527), UniProt Q4A7J6, EC 4.1.2.4
  2-deoxy-D-ribose 5-phosphate = D-glyceraldehyde 3-phosphate + acetaldehyde [RHEA:12821]
  Location: Cytoplasm
  Function: Catalyzes a reversible aldol reaction between acetaldehyde and D-glyceraldehyde 3-phosphate to generate 2-deoxy-D-ribose 5-phosphate.
  Evidence for the pathway: by sequence model
